Pathway figure: Canonical and non-canonical Smad signaling pathways induced by TGFB
Paper: Genetic and molecular mechanisms of hydrocephalus. Xuehai Deng, et al. Front Mol Neurosci. 2024;17(NA). PMC11746911, F1
Automatic matches of the figure's words to Homo sapiens gene names (unchecked): SMAD4, RAC1, CDC42, PAK2

Caption: The canonical and non-canonical Smad signaling pathways induced by TGF-β. In the canonical Smad signaling pathway, TGF-β phosphorylates TGF-βRII, which recruits and phosphorylates TGF-βRI. The activated TGF-βRI subsequently phosphorylates Smad2 and Smad3 proteins. These activated Smad2 and Smad3 proteins then recruit Smad4 to form a complex, which translocates into the nucleus. Within the nucleus, the Smad complex interacts with specific DNA sequences and other transcription factors to promote the transcription and expression of target genes, such as CTGF (Connective Tissue Growth Factor). In the subarachnoid space, CTGF contributes to pia mater fibrosis by promoting the synthesis and deposition of extracellular matrix components. In the non-canonical Smad signaling pathway, the activated TGF-βRI/II complex can further activate Cdc42/Rac1, which in turn activates downstream factors such as the P38 and PAK2 signaling pathways
